MNXR155173: 2-Methylbutyrylglycine Transport, Extracellular

Reaction: 3 Na(+) [side 1] + N-(2-methylbutanoyl)glycine [side 1] + chloride [side 1] = 3 Na(+) [side 2] + N-(2-methylbutanoyl)glycine [side 2] + chloride [side 2]
Mass and charge balanced. Transport between compartments.
Compounds:
- Na(+) (MNXM27; chebi:29101), Na, charge 1, SMILES [Na+]
- N-(2-methylbutanoyl)glycine (MNXM35282; chebi:86366), C7H13NO3, charge 0, SMILES CCC(C)C(=O)NCC(=O)O
- chloride (MNXM735978; chebi:17996), Cl, charge -1, SMILES [Cl-]

The same reaction in each source database:
- BiGG CE4970te (2-Methylbutyrylglycine Transport, Extracellular): Chloride [extracellular] + 3 Sodium [extracellular] + 2-methylbutyrylglycine [extracellular] = Chloride [cytosol] + 3 Sodium [cytosol] + 2-methylbutyrylglycine [cytosol]
- VMH CE4970te: 3 Sodium [cytosol] + Chloride [cytosol] + 2-methylbutyrylglycine [cytosol] => 3 Sodium [extracellular] + Chloride [extracellular] + 2-methylbutyrylglycine [extracellular]
